Pathways regulated by NNMT and proposed working model of mechanisms of action of NNMT inhibition as it relates to muSC activation and metabolic state in aged muscle tissue
Small molecule nicotinamide N-methyltransferase inhibitor activates senescent muscle stem cells and improves regenerative capacity of aged skeletal muscle. Harshini Neelakantan, et al. Biochem Pharmacol. ;163:481-492. PMC6469996, F6

Schematic illustration of pathways regulated by NNMT and proposed working model of mechanisms of action of NNMT inhibition as it relates to muSC activation and metabolic state in aged muscle tissue. Maintenance of flux through the NAD salvage pathway by NNMTi is indicated by gradient blue/red arrow; (i) increase flux of NAD+, activated SIRT-1, and oxidative metabolism that support quiescent muSCs are indicated by red arrows; (ii) increased NADH (i.e., increased NAD+ utilization in glycolysis), enhanced glycolysis, and reduced SIRT-1 mediated histone deacetylation that support muSC activation and differentiation are indicated by blue arrows. Pathway abbreviations include AOx1 (aldehyde oxidase), NA (nicotinamide), MNA (1-methylnicotinmaide), NAMPT (nicotinamide phosphoribosyltransferase), NMN (nicotinamide mononucleoside), NMNAT (nicotinamide adenylyltransferase), NNMT (nicotinamide N-methyltransferase), NR (nicotinamide riboside), NRK (nicotinamide riboside kinase), PNP1 (purine nucleoside phosphorylase), PYR-2/4 (1-methyl-2/4-pyridone-5-carboxamide), SAH (S-adenosyl-L-homocysteine), SAM (S-adenosylmethionine), MTases (methyl transferases), SIRT1 (NAD-dependent deacetylase sirtuin 1), NAD+/NADH (oxidized Nicotinamide adenine dinucleotide/reduced form of NAD+), OXPHOS (oxidative phosphorylation), Histone*protein-Ac/DeAc (Acetylated/deacetylated histones).

Text mining of the figure suggests these Homo sapiens genes: SIRT1, NAMPT, NNMT, NRK, AOX1
